ModelSEED biochemistry: compounds

CART(42-89) (cpd14750): synonyms Cocaine and Amphetamine regulated transcript (42-89); Cocaine- and Amphetamine- regulated transcript (42-89); KEGG C16029
Melanin-concentrating hormone (cpd14751): synonyms MCH; KEGG C16030
Neuropeptide GE (cpd14752): KEGG C16031
Neuropeptide W-30 (cpd14753): KEGG C16032
Neuropeptide W-23 (cpd14754): KEGG C16033
Neuropeptide B-29 (cpd14755): KEGG C16034
Neuropeptide B-23 (cpd14756): KEGG C16035
Neuropeptide S (cpd14757): KEGG C16036
Leumorphin (cpd14758): KEGG C16037
PhIP (cpd14759): formula C13H12N4, charge 0, mass 224.0; SMILES Cn1c(N)nc2ncc(-c3ccccc3)cc21; InChIKey UQVKZNNCIHJZLS-UHFFFAOYSA-N; synonyms 2-Amino-1-methyl-6-phenylimidazo[4,5-b]pyridine; KEGG C16038
alpha-Neoendorphin (cpd14760): KEGG C16039
beta-Neoendorphin (cpd14761): KEGG C16040
Leu-enkephalin (cpd14762): KEGG C16041
Met-enkephalin-Arg-Gly-Leu (cpd14763): KEGG C16042
Met-enkephalin-Arg-Phe (cpd14764): formula C42H57N10O9S, charge 1, mass 0.0; SMILES CSCC[C@H](NC(=O)[C@H](Cc1ccccc1)NC(=O)CNC(=O)CNC(=O)[C@@H]([NH3+])Cc1ccc(O)cc1)C(=O)N[C@@H](CCCNC(N)=[NH2+])C(=O)N[C@@H](Cc1ccccc1)C(=O)[O-]; InChIKey KTQKWSPZOZKAEE-LJADHVKFSA-O; synonyms MERF; Tyr-Gly-Gly-Phe-Met-Arg-Phe; KEGG C16043; ChEBI 189869; reaction: H2O + Met-enkephalin-Arg-Phe <=> MET-enkephalin + L-arginyl-L-phenylalanine (rxn56973)
Nociceptin (cpd14765): synonyms Orphanin FQ; KEGG C16044
RFRP-2 (cpd14766): synonyms RFamide-related peptide 2; KEGG C16045
Galanin-like peptide (cpd14767): KEGG C16046
Motilin (cpd14768): KEGG C16047
Glucagon-like peptide 1 (cpd14769): synonyms GLP-1; KEGG C16048
Glucagon-like peptide 2 (cpd14770): synonyms GLP-2; KEGG C16049
Glicentin (cpd14771): KEGG C16050
Parathyroid hormone (cpd14772): synonyms PTH; Parathormone; KEGG C16051
PTHrP (1-36) (cpd14773): synonyms Parathyroid hormone-related peptide (1-36); KEGG C16052
TIP39 (cpd14774): synonyms Tuberoinfundibular peptide of 39 residues; KEGG C16053
Defensin alpha-1 (cpd14775): KEGG C16054
Defensin alpha-2 (cpd14776): KEGG C16055
Defensin alpha-3 (cpd14777): KEGG C16056
Defensin alpha-4 (cpd14778): KEGG C16057
Defensin alpha-5 (cpd14779): KEGG C16058
Defensin beta-1 (cpd14780): KEGG C16059
Defensin beta-2 (cpd14781): KEGG C16060
Defensin beta-3 (cpd14782): KEGG C16061
Defensin beta-4 (cpd14783): KEGG C16062
LEAP-1 (cpd14784): synonyms Liver-expressed antimicrobial peptide 1; liver-expressed antimicrobial peptide 1; KEGG C16063
LEAP-2 (cpd14785): synonyms Liver-expressed antimicrobial peptide 2; liver-expressed antimicrobial peptide 2; KEGG C16064
Thymosin alpha-1 (cpd14786): KEGG C16065
Thymosin beta-4 (cpd14787): KEGG C16066
Thymosin beta-10 (cpd14788): KEGG C16067
humanin (cpd14789): KEGG C16068
Riboflavin cyclic-4',5'-phosphate (cpd14792): formula C17H18N4O8P, charge -1, mass 437.0; SMILES Cc1cc2nc3c(=O)[nH]c(=O)nc-3n(C[C@@H](O)[C@@H](O)[C@@H]3COP(=O)([O-])O3)c2cc1C; InChIKey CVZKYDYRJQYYDJ-MBNYWOFBSA-M; synonyms (4R)-4-[(1S,2S)-3-(7,8-dimethyl-2,4-dioxo-2H-benzo[g]pteridin-3-id-10(4H)-yl)-1,2-dihydroxypropyl]-1,3,2-dioxaphospholan-2-olate 2-oxide; cFMN; KEGG C16071; MetaCyc CPD-12658; ChEBI 76202; reaction: FAD <=> AMP + H+ + Riboflavin cyclic-4',5'-phosphate (rxn07452)
Aliphatic nitrile (cpd14793): formula CNR, charge 0, mass 27.0; SMILES *C#N; KEGG C16072; reaction: Aliphatic aldoxime <=> H2O + Aliphatic nitrile (rxn07453)
Aliphatic aldoxime (cpd14794): formula CH2NOR, charge 0, mass 45.0; reaction: Aliphatic aldoxime <=> H2O + Aliphatic nitrile (rxn07453)
Urotensin I (cpd14797): KEGG C16076
Neurophysin I (cpd14798): KEGG C16077
Neurophysin II (cpd14799): KEGG C16078
CRH (cpd14800): synonyms Corticoliberin; Corticotropin releasing hormone; Corticotropin-releasing hormone; KEGG C16079
Urocortin I (cpd14801): KEGG C16080
Urocortin II (cpd14802): KEGG C16081
Urocortin III (cpd14803): KEGG C16082
GnRH-I (cpd14804): 
GnRH-II (cpd14805): synonyms Gonadoliberin-2; Gonadoliberin-II; Gonadotropin-releasing hormone II; KEGG C16084
GHRH(1-29) (cpd14806): synonyms Growth hormone-releasing factor (1-29); Growth hormone-releasing hormone (1-29); KEGG C16085
Prolactin-releasing peptide-31 (cpd14807): KEGG C16086
Prolactin-releasing peptide-20 (cpd14808): KEGG C16087
PACAP-38 (cpd14809): synonyms Pituitary adenylate cyclase-activating peptide-38; KEGG C16088
PACAP-27 (cpd14810): synonyms Pituitary adenylate cyclase-activating peptide-27; KEGG C16089
Metastin (cpd14811): synonyms Kisspeptin; KEGG C16090
Kisspeptin-14 (cpd14812): KEGG C16091
Kisspeptin-13 (cpd14813): KEGG C16092
Kisspeptin-10 (cpd14814): KEGG C16093
Substance P (cpd14815): KEGG C16094
Neuropeptide K (cpd14816): KEGG C16095
Neuropeptide gamma (cpd14817): KEGG C16096
Substance K (cpd14818): formula C50H81N14O14S, charge 1, mass 0.0; SMILES CSCC[C@H](NC(=O)[C@H](CC(C)C)NC(=O)CNC(=O)[C@@H](NC(=O)[C@H](Cc1ccccc1)NC(=O)[C@H](CO)NC(=O)[C@H](CC(=O)[O-])NC(=O)[C@@H](NC(=O)[C@H](CCCC[NH3+])NC(=O)[C@@H]([NH3+])Cc1cnc[nH]1)C(C)O)C(C)C)C(N)=O; InChIKey HEAUFJZALFKPBA-YRVBCFNBSA-O; synonyms Neurokinin A; Neuromedin L; KEGG C16097
Neurokinin B (cpd14819): formula C55H78N13O14S2, charge -1, mass 0.0; SMILES CSCC[C@H](NC(=O)[C@H](CC(C)C)NC(=O)CNC(=O)[C@@H](NC(=O)[C@H](Cc1ccccc1)NC(=O)[C@H](Cc1ccccc1)NC(=O)[C@H](CC(=O)[O-])NC(=O)[C@H](Cc1cnc[nH]1)NC(=O)[C@H](CCSC)NC(=O)[C@@H]([NH3+])CC(=O)[O-])C(C)C)C(N)=O; InChIKey NHXYSAFTNPANFK-HDMCBQFHSA-M; synonyms Neuromedin K; Tachykinin-3; KEGG C16098
Endokinin A/B (cpd14820): KEGG C16099
Endokinin C (cpd14821): KEGG C16100
Endokinin D (cpd14822): KEGG C16101
Obestatin (cpd14823): KEGG C16102
Agouti (cpd14824): synonyms Agouti related protein (87-132); KEGG C16103
Neuropeptide EI (cpd14825): KEGG C16104
Orexin A (cpd14826): KEGG C16105
Orexin B (cpd14827): KEGG C16106
Neuromedin S (cpd14828): KEGG C16107
Adrenorphin (cpd14829): formula C44H72N15O9S, charge 3, mass 0.0; SMILES CSCC[C@H](NC(=O)[C@H](Cc1ccccc1)NC(=O)CNC(=O)CNC(=O)[C@@H]([NH3+])Cc1ccc(O)cc1)C(=O)N[C@@H](CCCNC(N)=[NH2+])C(=O)N[C@H](CCCNC(N)=[NH2+])C(=O)N[C@H](C(N)=O)C(C)C; InChIKey XJOQRTJDYAHKPY-YVWIMRNGSA-Q; KEGG C16108
RFRP-1 (cpd14830): synonyms RFamide-related peptide 1; KEGG C16109
RFRP-3 (cpd14831): synonyms RFamide-related peptide 3; KEGG C16110
Neuropeptide AF (cpd14832): KEGG C16111
Neuropeptide FF (cpd14833): KEGG C16112
Gastrin (cpd14834): synonyms Gastrin-1; Gastrin-17; Heptadecapeptide gastrin; Little gastrin; KEGG C16113
CCK-8 (cpd14835): synonyms Cholecystokinin-8; KEGG C16114
Gastrin releasing peptide (cpd14836): synonyms GRP; Gastrin-releasing peptide; KEGG C16115
Pancreatic polypeptide (cpd14838): KEGG C16117
Peptide YY (cpd14839): KEGG C16118
VIP (cpd14840): synonyms Vasoactive intestinal peptide; KEGG C16119
C-peptide (cpd14841): KEGG C16120
Relaxin-1 (cpd14842): KEGG C16121
Relaxin-2 (cpd14843): KEGG C16122
Relaxin-3 (cpd14844): KEGG C16123
Insulin-like 3 (cpd14845): synonyms INSL 3; Relaxin-like factor; KEGG C16124
Calcitonin gene-related peptide 1 (cpd14846): synonyms Calcitonin-related polypeptide alpha; alpha-CGRP; KEGG C16125
Calcitonin gene-related peptide 2 (cpd14847): synonyms Calcitonin-related polypeptide beta; beta-CGRP; KEGG C16126
Adrenomedullin (cpd14848): KEGG C16127
Adrenomedullin 2 (cpd14849): KEGG C16128
CRSP-1 (cpd14850): synonyms Calcitonin receptor-stimulating peptide 1; KEGG C16129
Amylin (cpd14851): synonyms Islet amyloid polypeptide; KEGG C16130
Insulin-like growth factor I (cpd14852): synonyms Somatomedin C; KEGG C16131
Insulin-like growth factor II (cpd14853): synonyms Somatomedin A; KEGG C16132
CCK-33 (cpd14854): synonyms Cholecystokinin-33; KEGG C16133
Corticotropin-like intermediary peptide (cpd14855): KEGG C16134
Rimorphin (cpd14856): synonyms Dynorphin B; KEGG C16135
beta-MSH (cpd14857): synonyms beta-Melanocyte-stimulating hormone; beta-Melanotropin; KEGG C16136
gamma-MSH (cpd14858): synonyms gamma-Melanocyte-stimulating hormone; gamma-Melanotropin; KEGG C16137
L-Lysyl-tRNA(Pyl) (cpd14861): formula C21H37N2O17P2R3, charge 0, mass 0.0; KEGG C16140; reaction: ATP + L-Lysine + tRNA(Pyl) <=> PPi + AMP + L-Lysyl-tRNA(Pyl) (rxn07461)
(-)-Germacrene D (cpd14863): formula C15H24, charge 0, mass 204.0; SMILES C=C1/C=C/[C@H](C(C)C)CC/C(C)=C/CC1; InChIKey GAIBLDCXCZKKJE-RXJOXMPGSA-N; synonyms (-)-(7S)-germacrene-D; (-)-(S)-germacrene D; (1E,5E)-germacra-1(10),4(15),5-triene; (1E,6E,8S)-1-methyl-5-methylidene-8-(propan-2-yl)cyclodeca-1,6-diene; (1E,6E,8S)-1-methyl-8-(1-methylethyl)-5-methylidenecyclodeca-1,6-diene; (1E,6E,8S)-8-isopropyl-1-methyl-5-methylenecyclodeca-1,6-diene; KEGG C16142; MetaCyc CPD-8746; ChEBI 49044; reaction: Farnesyldiphosphate => PPi + (-)-Germacrene D (rxn07463)
2,6-Dihydroxy-N-methylmyosmine (cpd14872): formula C10H12N2O2, charge 0, mass 192.0; SMILES CN1CCC=C1c1ccc(=O)[nH]c1O; InChIKey HYVACOFBTBHJLM-UHFFFAOYSA-N; KEGG C16151; reaction: 2,6-Dihydroxypseudooxynicotine => H2O + H+ + 2,6-Dihydroxy-N-methylmyosmine (rxn07737)
Exendin-2 (cpd14879): KEGG C16158
Linoleoyl-ACP (cpd14881): formula C18H31ORS, charge 0, mass 296.0; SMILES *SC(=O)CCCCCCC/C=C\C/C=C\CCCCC; synonyms (9Z,12Z)-Octadecadienoyl-ACP; (9Z,12Z)-Octadecadienoyl-[acyl-carrier protein]; Linoleoyl-[acyl-carrier protein]; KEGG C16160
alpha-Linolenoyl-ACP (cpd14882): formula C18H29ORS, charge 0, mass 294.0; SMILES *SC(=O)CCCCCCC/C=C\C/C=C\C/C=C\CC; synonyms (9Z,12Z,15Z)-Octadecatrienoyl-ACP; (9Z,12Z,15Z)-Octadecatrienoyl-[acyl-carrier protein]; alpha-Linolenoyl-[acyl-carrier protein]; KEGG C16161
Litorin (cpd14895): KEGG C16174
Ranatensin (cpd14896): KEGG C16175
Sarafotoxin S6b (cpd14897): KEGG C16176
Insulin-like peptide 5 (cpd14898): synonyms INSL5; KEGG C16178
beta-2,3,5,6-Tetrachloro-1,4-cyclohexanediol (cpd14902): formula C6H8Cl4O2, charge 0, mass 252.0; SMILES O[C@@H]1[C@@H](Cl)[C@H](Cl)[C@@H](O)[C@H](Cl)[C@H]1Cl; InChIKey HEKABVPXDRPMAT-HYDKFDCNSA-N; KEGG C16182; reaction: H2O + beta-2,3,4,5,6-Pentachlorocyclohexanol <=> H+ + Cl- + beta-2,3,5,6-Tetrachloro-1,4-cyclohexanediol (rxn07485)
EPA ethyl ester (cpd14903): formula C22H34O2, charge 0, mass 330.0; SMILES CC/C=C\C/C=C\C/C=C\C/C=C\C/C=C\CCCC(=O)OCC; InChIKey SSQPWTVBQMWLSZ-AAQCHOMXSA-N; synonyms (5Z,8Z,11Z,14Z,17Z)-Eicosapentaenoic acid ethyl ester; (5Z,8Z,11Z,14Z,17Z)-Eicosapetaenoic acid ethyl ester; KEGG C16184
DHA ethyl ester (cpd14904): formula C24H36O2, charge 0, mass 356.0; SMILES CC/C=C\C/C=C\C/C=C\C/C=C\C/C=C\C/C=C\CCC(=O)OCC; InChIKey ITNKVODZACVXDS-YNUSHXQLSA-N; synonyms (4Z,7Z,10Z,13Z,16Z,19Z)-Docosahexaenoic acid ethyl ester; KEGG C16185
1,6-Naphthalenedisulfonic acid (cpd14912): formula C10H6O6S2, charge -2, mass 286.0; SMILES O=S(=O)([O-])c1ccc2c(S(=O)(=O)[O-])cccc2c1; InChIKey HEWDOWUUTBCVJP-UHFFFAOYSA-L; KEGG C16193; reaction: O2 + 2 H+ + 1,6-Naphthalenedisulfonic acid => Sulfite + 1,2-Dihydroxynaphthalene-6-sulfonate (rxn07496)
Malonylglycitin (cpd14916): formula C25H23O13, charge -1, mass 531.0; SMILES COc1cc2c(=O)c(-c3ccc(O)cc3)coc2cc1O[C@@H]1O[C@H](COC(=O)CC(=O)[O-])[C@@H](O)[C@H](O)[C@H]1O; InChIKey OWMHCYFEIJPHFB-GOZZSVHWSA-M; synonyms 6"-O-malonylglycitin; glycition 6"-O-malonate; KEGG C16197; MetaCyc CPD-21639; reaction: Malonyl-CoA + Glycitin <=> CoA + Malonylglycitin (rxn07533)
Naphthalene-1-sulfonate (cpd14920): formula C10H7O3S, charge -1, mass 207.0; SMILES O=S(=O)([O-])c1cccc2ccccc12; InChIKey PSZYNBSKGUBXEH-UHFFFAOYSA-M; synonyms 1-Naphthalenesulfonic acid; naphthalenesulfonate; KEGG C16201; MetaCyc CPD-10424; reaction: O2 + 2 H+ + Naphthalene-1-sulfonate => Sulfite + 1,2-Naphthalenediol (rxn07512)
Naphthalene-2-sulfonate (cpd14921): formula C10H7O3S, charge -1, mass 207.0; SMILES O=S(=O)([O-])c1ccc2ccccc2c1; InChIKey KVBGVZZKJNLNJU-UHFFFAOYSA-M; synonyms 2-Naphthalenesulfonic acid; KEGG C16202; reaction: O2 + 2 H+ + Naphthalene-2-sulfonate => Sulfite + 1,2-Naphthalenediol (rxn07513)